Curated chemical-gene interactions, Comparative Toxicogenomics Database
Organism: Felis catus

Interactions in context:
- ABCB1 protein affects the susceptibility to the compound (PMID 25660379)

Compound: Ivermectin (MeSH D007559)
